A KEGG ortholog group

[Pathways]
  Neuroactive ligand-receptor interaction (map04080)

[Functional classification]
  KEGG Orthology (KO) > Brite Hierarchies > Protein families: signaling and cellular processes > G protein-coupled receptors
  G protein-coupled receptors > Rhodopsin family > Peptide > Neuropeptide W / neuropeptide B

The ortholog described above: neuropeptides B/W receptor 2
KEGG ortholog K08377
Symbol: NPBWR2

[Genes in model organisms]
  Homo sapiens (human): NPBWR2
  Danio rerio (zebrafish): 556451, npbwr2b

[Cross-references]
  GO: 0008188 0004985
  TC: 9.A.14.13.13

[References]
  O'Dowd BF et al. The cloning and chromosomal mapping of two novel human opioid-somatostatin-like receptor genes, GPR7 and GPR8, expressed in discrete areas of the brain. Genomics 28:84-91 (1995) PMID:7590751
